Possible Homo sapiens genes, matched automatically to the figure's text: IL17A, FASTK, FOXD3-AS1, TRAF3IP2, IVD, PTGS2, MTCO2P12, MMP3, MMP9, MMP13

Caption: A multiscale mechanical-adapted hydrogel for the repair of IVDD. At the nanoscopic level, the fast stress relaxation hydrogel modulates the distribution of the integrin-binding domain/actin-binding region of vinculin, promotes earlier adherence of NPCs and has more pseudopods that can grip more firmly. At the microscopic level, the fast stress relaxation hydrogel further modulates cytoskeletal rearrangement, promotes NPC spreading, attenuates the inflammatory microenvironment and inhibits the degradation of ECM by blocking the IL-17 signaling pathway. Ultimately, the fast stress relaxation hydrogel contributes to NP repair and restoration of mechanical function of the IVD after implantation at the macroscopic level
Paper: Multiscale mechanical-adapted hydrogels for the repair of intervertebral disc degeneration. Wenbin Cai, et al. Bioact Mater. 2025 Jun;48(NA). PMC11889691, S1
Pathway figure: Multiscale mechanical-adapted hydrogel for the repair of IVDD
